Reaction: H2O2 + Methoxyhydroquinone <-> 2 H2O + Methoxy-1,4-benzoquinone (SABIO-RK)

Bjerkandera adusta: versatile peroxidase (EC 1.11.1.16). Source: A study on reducing substrates of manganese-oxidizing peroxidases from Pleurotus eryngii and Bjerkandera adusta (PMID 9654123).
  - H2O2 + Methoxyhydroquinone => H2O + Methoxy-1,4-benzoquinone; rate law Michaelis-Menten; pH 3.5; Vmax 0.0003167 mol s^-1 g^-1, Km(Methoxyhydroquinone) 1e-05 M, concentration(H2O2) 0.0001 M
Pleurotus eryngii: versatile peroxidase (EC 1.11.1.16), vpl2 (O94753). Source: A study on reducing substrates of manganese-oxidizing peroxidases from Pleurotus eryngii and Bjerkandera adusta (PMID 9654123).
  - H2O2 + Methoxyhydroquinone => H2O + Methoxy-1,4-benzoquinone; rate law Michaelis-Menten; pH 3.5; concentration(H2O2) 0.0001 M, Vmax 0.0004333 mol s^-1 g^-1, Km(Methoxyhydroquinone) 1.9e-05 M